CMP-3-deoxy-D-manno-octulosonate biosynthesis in Bradyrhizobium sp. (strain ORS 278)

Class: Nucleotide-sugar biosynthesis

Sub-pathway: CMP-3-deoxy-D-manno-octulosonate from 3-deoxy-D-manno-octulosonate and CTP
Step 1 of 1: 3-deoxy-manno-octulosonate cytidylyltransferase, gene kdsB (BRADO1000), UniProt A4YLY9, EC 2.7.7.38
  3-deoxy-alpha-D-manno-oct-2-ulosonate + CTP = CMP-3-deoxy-beta-D-manno-octulosonate + diphosphate [RHEA:23448]
  Location: Cytoplasm
  Function: Activates KDO (a required 8-carbon sugar) for incorporation into bacterial lipopolysaccharide in Gram-negative bacteria.
  Evidence for the pathway: by sequence model
